L-phenylalanine degradation IV (mammalian, via side chain)

Source: MetaCyc pathway diagram

Identifier: PWY-6318

Processes:
1. H+ + phe => CO2 + 2-phenylethylamine
   catalysed by: phenylalanine decarboxylase; aromatic amino acid decarboxylase; DDC
2. O2 + H2O + 2-phenylethylamine => phenylacetaldehyde + ammonium + hydrogen peroxide
   catalysed by: monoamine oxidase B
3. H2O + phenylacetaldehyde + NAD+ <=> NADH + phenylacetate + 2 H+
   catalysed by: StyD; ALDHI; fatty aldehyde dehydrogenase [peroxisomal membrane]; FeaB (inhibited by phenylacetaldehyde); phenylacetaldehyde dehydrogenase; benzaldehyde dehydrogenase; PeaE
4. coenzyme A + ATP + phenylacetate => AMP + phenylacetyl-CoA + diphosphate
   catalysed by: phenylacetate-CoA ligase (anaerobic); Phl; PaaK (needs or is activated by Mg2+) (inhibited by Ni2+, Cu2+, Zn2+, fluoride)
5. phenylacetyl-CoA + gly => coenzyme A + phenylacetylglycine + H+
   catalysed by: phenylacetyl-coenzyme A:glycine N-acyltransferase (needs or is activated by Li+, Rb+, K+, ammonium, Cs+, Na+) (inhibited by butanoyl-CoA, Zn2+, p-chloromercuribenzoate, Ni2+, benzoyl-CoA, 5,5'-dithio-bis-2-nitrobenzoate, Mg2+)
6. gln + phenylacetyl-CoA => H+ + α-N-phenylacetyl-L-glutamine + coenzyme A
   catalysed by: glutamine N-phenylacetyltransferase [mitochondrion]
7. phe + 2-oxoglutarate => glu + keto-phenylpyruvate
   catalysed by: mitochondrial aspartate aminotransferase
8. O2 + keto-phenylpyruvate => (2-hydroxyphenyl)acetate + CO2
   catalysed by: 4-hydroxyphenylpyruvate dioxygenase
9. A(H2) + keto-phenylpyruvate => 3-phenyllactate + A
